# TWEAK receptor
Class: catalytic receptor
Family: Tumour necrosis factor (TNF) receptor family
Genes: human TNFRSF12A; mouse Tnfrsf12a; rat Tnfrsf12a

Ligands:
- Endogenous: TWEAK [TNFSF12] (non-selective; human)

Rank order of potency: TRAF1, TRAF2, TRAF3 (Human)